Reactive Oxygen Species (part 5 of 6)
Rattus norvegicus, Comparative Toxicogenomics Database, MeSH D017382

- ferrostatin-1 inhibits the reaction [[[lead acetate results in increased abundance of Lead] which results in increased reactive oxygen species metabolic process] which results in increased abundance of Reactive Oxygen Species], in Cochlea, Spiral Ganglion, Neurons, Cells, Cultured (PMID 39276841)
- ferrostatin-1 inhibits the reaction [[Matrines affects reactive oxygen species metabolic process] which results in increased abundance of Reactive Oxygen Species], in Heart, Cells, Cultured (PMID 38723914)
- ferrostatin-1 inhibits the reaction [[sodium aescinate affects reactive oxygen species metabolic process] which results in increased abundance of Reactive Oxygen Species], in Kidney, Cell Line (PMID 38364601)
- ferulic acid inhibits the reaction [[[sodium arsenite results in increased abundance of Arsenic] which affects reactive oxygen species metabolic process] which results in increased abundance of Reactive Oxygen Species], in Heart (PMID 31584213)
- fisetin inhibits the reaction [[IL1B protein affects reactive oxygen species metabolic process] which results in increased abundance of Reactive Oxygen Species], in Chondrocytes, Cells, Cultured (PMID 38278314)
- [Fluorouracil affects reactive oxygen species metabolic process] which results in increased abundance of Reactive Oxygen Species, in Myoblasts, Cell Line (PMID 35101590)
- Fluoxetine inhibits the reaction [[lipopolysaccharide, E coli O55-B5 affects reactive oxygen species metabolic process] which results in increased abundance of Reactive Oxygen Species], in Brain, Neuroglia, Cell Line, Transformed (PMID 30529211)
- Fluoxetine promotes the reaction [caryophyllene inhibits the reaction [[lipopolysaccharide, E coli O55-B5 affects reactive oxygen species metabolic process] which results in increased abundance of Reactive Oxygen Species]], in Brain, Neuroglia, Cell Line, Transformed (PMID 30529211)
- Folic Acid inhibits the reaction [[amyloid beta-protein (31-35) affects reactive oxygen species metabolic process] which results in increased abundance of Reactive Oxygen Species], in Cerebral Cortex, Neurons, Cells, Cultured, Intracellular Space (PMID 21205217)
- Folic Acid inhibits the reaction [[sodium arsenite affects reactive oxygen species metabolic process] which results in increased abundance of Reactive Oxygen Species], in Myoblasts, Cardiac, Cell Line (PMID 33360347)
- FR 180204 inhibits the reaction [N(6)-cyclopentyladenosine inhibits the reaction [[Hydrogen Peroxide affects reactive oxygen species metabolic process] which results in increased abundance of Reactive Oxygen Species]], in Myoblasts, Cardiac, Cell Line, Intracellular Space (PMID 35901927)
- FR 180204 inhibits the reaction [N(6)-cyclopentyladenosine inhibits the reaction [[Hydrogen Peroxide affects reactive oxygen species metabolic process] which results in increased abundance of Reactive Oxygen Species]], in Myoblasts, Cardiac, Cell Line, Mitochondria (PMID 35901927)
- FUNDC1 protein inhibits the reaction [Cadmium promotes the reaction [[Palmitic Acid results in increased reactive oxygen species metabolic process] which results in increased abundance of Reactive Oxygen Species]], in Liver, Cell Line, Transformed, Mitochondria (PMID 39142430)
- Furosemide inhibits the reaction [[[thallium sulfate results in increased abundance of Thallium] which results in increased reactive oxygen species metabolic process] which results in increased abundance of Reactive Oxygen Species], in Loop of Henle, Mitochondria (PMID 39361050)
- FYN protein affects the reaction [puerarin inhibits the reaction [[1-Methyl-4-phenylpyridinium affects reactive oxygen species metabolic process] which results in increased abundance of Reactive Oxygen Species]], in PC12 Cells, Intracellular Space (PMID 32763437)
- [Galactosamine affects reactive oxygen species metabolic process] which results in increased abundance of Reactive Oxygen Species, in Brain (PMID 35673974)
- [Galactose affects reactive oxygen species metabolic process] which results in increased abundance of Reactive Oxygen Species, in Hippocampus (PMID 34673010)
- [Galactose affects reactive oxygen species metabolic process] which results in increased abundance of Reactive Oxygen Species, in Testis (PMID 35259467)
- [Galactose results in increased reactive oxygen species metabolic process] which results in increased abundance of Reactive Oxygen Species, in Heart, Mitochondria (PMID 39265715)
- Galantamine inhibits the reaction [[Scopolamine results in increased reactive oxygen species metabolic process] which results in increased abundance of Reactive Oxygen Species], in Neuroglia, Cell Line, Tumor (PMID 27346436)
- gallein inhibits the reaction [N(6)-cyclopentyladenosine inhibits the reaction [[Hydrogen Peroxide affects reactive oxygen species metabolic process] which results in increased abundance of Reactive Oxygen Species]], in Myoblasts, Cardiac, Cell Line, Intracellular Space (PMID 35901927)
- gallein inhibits the reaction [N(6)-cyclopentyladenosine inhibits the reaction [[Hydrogen Peroxide affects reactive oxygen species metabolic process] which results in increased abundance of Reactive Oxygen Species]], in Myoblasts, Cardiac, Cell Line, Mitochondria (PMID 35901927)
- Gallic Acid inhibits the reaction [[Celecoxib affects reactive oxygen species metabolic process] which results in increased abundance of Reactive Oxygen Species], in Heart, Mitochondria (PMID 34668290)
- Gallic Acid inhibits the reaction [[Celecoxib results in increased reactive oxygen species metabolic process] which results in increased abundance of Reactive Oxygen Species], in Myocytes, Cardiac, Cells, Cultured, Mitochondria (PMID 34715756)
- gamma-glutamylcysteine inhibits the reaction [[[Cadmium Chloride results in increased abundance of Cadmium] which affects reactive oxygen species metabolic process] which results in increased abundance of Reactive Oxygen Species], in PC12 Cells (PMID 34767868)
- [Genistein co-treated with Folic Acid] inhibits the reaction [[amyloid beta-protein (31-35) affects reactive oxygen species metabolic process] which results in increased abundance of Reactive Oxygen Species], in Cerebral Cortex, Neurons, Cells, Cultured, Intracellular Space (PMID 21205217)
- Genistein inhibits the reaction [[amyloid beta-protein (31-35) affects reactive oxygen species metabolic process] which results in increased abundance of Reactive Oxygen Species], in Cerebral Cortex, Neurons, Cells, Cultured, Intracellular Space (PMID 21205217)
- Genistein inhibits the reaction [[mono-(2-ethylhexyl)phthalate results in increased reactive oxygen species metabolic process] which results in increased abundance of Reactive Oxygen Species], in Sertoli Cells, Cells, Cultured (PMID 29259978)
- ginsenoside Rg1 inhibits the reaction [[Lipopolysaccharides affects reactive oxygen species metabolic process] which results in increased abundance of Reactive Oxygen Species], in Myocytes, Cardiac, Cell Line, Intracellular Space (PMID 34859534)
- [Glucose affects reactive oxygen species metabolic process] which results in increased abundance of Reactive Oxygen Species, in Kidney Tubules, Proximal, Cell Line, Transformed (PMID 29211853)
- [Glutamic Acid affects reactive oxygen species metabolic process] which results in increased abundance of Reactive Oxygen Species, in Cerebral Cortex, Cells, Cultured (PMID 18490855)
- Glutathione affects the reaction [[methylmercuric chloride affects reactive oxygen species metabolic process] which affects the abundance of Reactive Oxygen Species], in Cerebellum, Astrocytes, Cells, Cultured, Intracellular Space (PMID 36813253)
- Gly(14)-Humanin inhibits the reaction [[AGT protein results in increased reactive oxygen species metabolic process] which results in increased abundance of Reactive Oxygen Species], in Aorta, Myocytes, Smooth Muscle, Cells, Cultured, Intracellular Space (PMID 36289015)
- [glycidamide affects reactive oxygen species metabolic process] which results in increased abundance of Reactive Oxygen Species, in PC12 Cells, Intracellular Space (PMID 33545342)
- [Glycochenodeoxycholic Acid affects reactive oxygen species metabolic process] which results in increased abundance of Reactive Oxygen Species, in Hepatocytes, Cells, Cultured (PMID 34979142)
- Glycyrrhizic Acid inhibits the reaction [[Doxorubicin affects reactive oxygen species metabolic process] which results in increased abundance of Reactive Oxygen Species], in Heart, Myoblasts, Cell Line (PMID 32525084)
- [Glyoxal affects reactive oxygen species metabolic process] which results in increased abundance of Reactive Oxygen Species, in Liver, Mitochondria (PMID 28639457)
- [Glyoxal results in increased reactive oxygen species metabolic process] which results in increased abundance of Reactive Oxygen Species, in Liver, Mitochondria (PMID 34165024)
- [Glyphosate affects reactive oxygen species metabolic process] which results in increased abundance of Reactive Oxygen Species, in Thyroid Gland, Cell Line (PMID 36462676)
- [Glyphosate affects reactive oxygen species metabolic process] which results in increased abundance of Reactive Oxygen Species, in Thyroid Gland, Cell Line, Spheroids, Cellular (PMID 36462676)
- [Glyphosate affects reactive oxygen species metabolic process] which results in increased abundance of Reactive Oxygen Species, in Sertoli Cells, Cells, Cultured (PMID 34906888)
- [[gold tetrachloride, acid results in increased abundance of Gold] which affects reactive oxygen species metabolic process] which results in increased abundance of Reactive Oxygen Species, in Basophils, Cell Line, Tumor, Intracellular Space (PMID 21376117)
- GW 6471 inhibits the reaction [SIRT6 protein inhibits the reaction [[Doxorubicin affects reactive oxygen species metabolic process] which results in increased abundance of Reactive Oxygen Species]], in Myocytes, Cardiac, Cell Line (PMID 38395252)
- [Heptachlor affects reactive oxygen species metabolic process] which results in increased abundance of Reactive Oxygen Species, in Muscle Fibers, Skeletal, Cell Line, Intracellular Space (PMID 31923579)
- [Heptachlor affects reactive oxygen species metabolic process] which results in increased abundance of Reactive Oxygen Species, in Insulin-Secreting Cells, Cell Line, Intracellular Space (PMID 31923579)
- herbacetin inhibits the reaction [[Cyclophosphamide results in increased reactive oxygen species metabolic process] which results in increased abundance of Reactive Oxygen Species], in Kidney (PMID 36198566)
- Hesperidin inhibits the reaction [[[Sodium Fluoride results in increased abundance of Fluorides] which affects reactive oxygen species metabolic process] which results in increased abundance of Reactive Oxygen Species], in Brain (PMID 32627286)
- Hesperidin inhibits the reaction [[[Sodium Fluoride results in increased abundance of Fluorides] which affects reactive oxygen species metabolic process] which results in increased abundance of Reactive Oxygen Species], in Plasma (PMID 32627286)
- [Hexachlorobenzene affects reactive oxygen species metabolic process] which results in increased abundance of Reactive Oxygen Species, in Muscle Fibers, Skeletal, Cell Line, Intracellular Space (PMID 31923579)
- [Hexachlorobenzene affects reactive oxygen species metabolic process] which results in increased abundance of Reactive Oxygen Species, in Insulin-Secreting Cells, Cell Line, Intracellular Space (PMID 31923579)
- [Homocysteine results in increased reactive oxygen species metabolic process] which results in increased abundance of Reactive Oxygen Species, in Serum (PMID 38729282)
- [Homocysteine results in increased reactive oxygen species metabolic process] which results in increased abundance of Reactive Oxygen Species, in Heart (PMID 38729282)
- honokiol inhibits the reaction [[amyloid beta-protein (1-42) affects reactive oxygen species metabolic process] which results in increased abundance of Reactive Oxygen Species], in Hippocampus, Neurons, Cells, Cultured (PMID 34752757)
- honokiol inhibits the reaction [[Thioacetamide affects reactive oxygen species metabolic process] which results in increased abundance of Reactive Oxygen Species], in Hippocampus, Mitochondria (PMID 33522075)
- [Hydrogen Peroxide affects reactive oxygen species metabolic process] which results in increased abundance of Reactive Oxygen Species, in PC12 Cells, Intracellular Space (PMID 30104959)
- [Hydrogen Peroxide affects reactive oxygen species metabolic process] which results in increased abundance of Reactive Oxygen Species, in Kidney, Cell Line (PMID 34896196)
- [Hydrogen Peroxide affects reactive oxygen species metabolic process] which results in increased abundance of Reactive Oxygen Species, in Myoblasts, Cardiac, Cell Line, Intracellular Space (PMID 35901927)
- [Hydrogen Peroxide affects reactive oxygen species metabolic process] which results in increased abundance of Reactive Oxygen Species, in Myoblasts, Cardiac, Cell Line, Mitochondria (PMID 35901927)
- [Hydrogen Peroxide affects reactive oxygen species metabolic process] which results in increased abundance of Reactive Oxygen Species, in Spinal Cord, Neurons (PMID 37981056)
- [Hydrogen Peroxide results in increased reactive oxygen species metabolic process] which results in increased abundance of Reactive Oxygen Species, in PC12 Cells (PMID 38942164)
- hydroxygenkwanin inhibits the reaction [[Hydrogen Peroxide results in increased reactive oxygen species metabolic process] which results in increased abundance of Reactive Oxygen Species], in PC12 Cells (PMID 38942164)
- [IL1RN protein co-treated with astressin] promotes the reaction [[AGT protein affects reactive oxygen species metabolic process] which results in increased abundance of Reactive Oxygen Species], in Paraventricular Hypothalamic Nucleus (PMID 33872574)
- IL1RN protein promotes the reaction [[AGT protein affects reactive oxygen species metabolic process] which results in increased abundance of Reactive Oxygen Species], in Paraventricular Hypothalamic Nucleus (PMID 33872574)
- [imidacloprid affects reactive oxygen species metabolic process] which results in increased abundance of Reactive Oxygen Species, in Plasma (PMID 33129804)
- Imipramine inhibits the reaction [[lipopolysaccharide, E coli O55-B5 affects reactive oxygen species metabolic process] which results in increased abundance of Reactive Oxygen Species], in Brain, Neuroglia, Cell Line, Transformed (PMID 30529211)
- Imipramine promotes the reaction [caryophyllene inhibits the reaction [[lipopolysaccharide, E coli O55-B5 affects reactive oxygen species metabolic process] which results in increased abundance of Reactive Oxygen Species]], in Brain, Neuroglia, Cell Line, Transformed (PMID 30529211)
- [Indigo Carmine results in increased reactive oxygen species metabolic process] which results in increased abundance of Reactive Oxygen Species, in Aorta, Myocytes, Smooth Muscle, Cells, Cultured (PMID 21860752)
- INS1 protein inhibits the reaction [[Streptozocin affects reactive oxygen species metabolic process] which results in increased abundance of Reactive Oxygen Species], in Heart (PMID 29682576)
- intybin inhibits the reaction [[Scopolamine results in increased reactive oxygen species metabolic process] which results in increased abundance of Reactive Oxygen Species], in Neuroglia, Cell Line, Tumor (PMID 27346436)
- iodopravadoline inhibits the reaction [1,1-dimethylbutyl-1-deoxy-Delta(9)-THC inhibits the reaction [[lipopolysaccharide, E coli O55-B5 affects reactive oxygen species metabolic process] which results in increased abundance of Reactive Oxygen Species]], in Brain, Neuroglia, Cell Line, Transformed (PMID 30529211)
- iodopravadoline inhibits the reaction [caryophyllene inhibits the reaction [[lipopolysaccharide, E coli O55-B5 affects reactive oxygen species metabolic process] which results in increased abundance of Reactive Oxygen Species]], in Brain, Neuroglia, Cell Line, Transformed (PMID 30529211)
- [Isoflurane affects reactive oxygen species metabolic process] which results in increased abundance of Reactive Oxygen Species, in Hippocampus (PMID 35164634)
- [[Isoniazid co-treated with Rifampin co-treated with Pyrazinamide co-treated with Ethambutol] affects reactive oxygen species metabolic process] which results in increased abundance of Reactive Oxygen Species, in Hepatocytes, Cell Line, Intracellular Space (PMID 36878459)
- [Isoproterenol affects reactive oxygen species metabolic process] which results in increased abundance of Reactive Oxygen Species, in Myocytes, Cardiac, Cell Line (PMID 32924446)
- [Isoproterenol affects reactive oxygen species metabolic process] which results in increased abundance of Reactive Oxygen Species, in Plasma (PMID 32865837)
- [Isoproterenol affects reactive oxygen species metabolic process] which results in increased abundance of Reactive Oxygen Species, in Cerebral Cortex (PMID 32865837)
- [Isoproterenol affects reactive oxygen species metabolic process] which results in increased abundance of Reactive Oxygen Species, in Heart (PMID 32865837)
- [Isoproterenol affects reactive oxygen species metabolic process] which results in increased abundance of Reactive Oxygen Species, in Corpus Striatum (PMID 32865837)
- isoquercitrin inhibits the reaction [[[Cadmium Chloride results in increased abundance of Cadmium] which results in increased reactive oxygen species metabolic process] which results in increased abundance of Reactive Oxygen Species], in Liver, Cell Line, Transformed, Intracellular Space (PMID 38001299)
- [Ketamine affects reactive oxygen species metabolic process] which results in increased abundance of Reactive Oxygen Species, in Hippocampus, Neurons, Cells, Cultured (PMID 33536391)
- [LAMC1 protein modified form co-treated with ANGPT1 protein] inhibits the reaction [[beta-N-methylamino-L-alanine affects reactive oxygen species metabolic process] which results in increased abundance of Reactive Oxygen Species], in Central Nervous System, Microglia (PMID 30476904)
- [LAMC1 protein modified form co-treated with ANGPT1 protein] promotes the reaction [Serine inhibits the reaction [[beta-N-methylamino-L-alanine affects reactive oxygen species metabolic process] which results in increased abundance of Reactive Oxygen Species]], in Central Nervous System, Microglia (PMID 30476904)
- [[lead acetate results in increased abundance of Lead] which affects reactive oxygen species metabolic process] which results in increased abundance of Reactive Oxygen Species, in Cerebellum, Synaptosomes (PMID 32407874)
- [[lead acetate results in increased abundance of Lead] which affects reactive oxygen species metabolic process] which results in increased abundance of Reactive Oxygen Species, in Choroid Plexus, Epithelial Cells, Cell Line, Transformed (PMID 36642386)
- [[lead acetate results in increased abundance of Lead] which results in increased reactive oxygen species metabolic process] which results in increased abundance of Reactive Oxygen Species, in Cochlea, Spiral Ganglion, Neurons, Cells, Cultured (PMID 39276841)
- [lemongrass oil results in decreased reactive oxygen species metabolic process] which results in decreased abundance of Reactive Oxygen Species, in Liver (PMID 29389585)
- [lipopolysaccharide, E coli O55-B5 affects reactive oxygen species metabolic process] which results in increased abundance of Reactive Oxygen Species, in Brain, Neuroglia, Cell Line, Transformed (PMID 30529211)
- [Lipopolysaccharides affects reactive oxygen species metabolic process] which results in increased abundance of Reactive Oxygen Species, in PC12 Cells (PMID 30084861)
- [Lipopolysaccharides affects reactive oxygen species metabolic process] which results in increased abundance of Reactive Oxygen Species, in Myocytes, Cardiac, Cell Line, Intracellular Space (PMID 34859534)
- [Lipopolysaccharides results in increased reactive oxygen species metabolic process] which results in increased abundance of Reactive Oxygen Species, in Liver, Cell Line, Lysosomes (PMID 39031462)
- Lithium Chloride inhibits the reaction [puerarin inhibits the reaction [[1-Methyl-4-phenylpyridinium affects reactive oxygen species metabolic process] which results in increased abundance of Reactive Oxygen Species]], in PC12 Cells, Intracellular Space (PMID 32763437)
- Lovastatin inhibits the reaction [[Glyoxal results in increased reactive oxygen species metabolic process] which results in increased abundance of Reactive Oxygen Species], in Liver, Mitochondria (PMID 34165024)
- [Matrines affects reactive oxygen species metabolic process] which results in increased abundance of Reactive Oxygen Species, in Heart, Cells, Cultured (PMID 38723914)
- mecobalamin inhibits the reaction [[Thioacetamide results in increased reactive oxygen species metabolic process] which results in increased abundance of Reactive Oxygen Species], in Hippocampus (PMID 38511258)
- MEG3 mRNA affects the reaction [[Isoflurane affects reactive oxygen species metabolic process] which results in increased abundance of Reactive Oxygen Species], in Hippocampus (PMID 35164634)
- Melatonin inhibits the reaction [[Doxorubicin affects reactive oxygen species metabolic process] which results in increased abundance of Reactive Oxygen Species], in Heart, Myoblasts, Cell Line (PMID 35093381)
- Melatonin inhibits the reaction [[Galactose affects reactive oxygen species metabolic process] which results in increased abundance of Reactive Oxygen Species], in Hippocampus (PMID 34673010)
- [Metformin affects reactive oxygen species metabolic process] which results in increased abundance of Reactive Oxygen Species, in Insulin-Secreting Cells, Cell Line, Tumor (PMID 35199402)
- [Metformin affects reactive oxygen species metabolic process] which results in increased abundance of Reactive Oxygen Species, in Insulin-Secreting Cells, Cell Line, Tumor, Mitochondria (PMID 35199402)
- [Metformin affects reactive oxygen species metabolic process] which results in increased abundance of Reactive Oxygen Species, in Islets of Langerhans, Cells, Cultured (PMID 35199402)
- Metformin inhibits the reaction [[Chlorpyrifos affects reactive oxygen species metabolic process] which results in increased abundance of Reactive Oxygen Species], in Brain (PMID 35448458)
- [Methamphetamine affects reactive oxygen species metabolic process] which results in increased abundance of Reactive Oxygen Species, in PC12 Cells, Intracellular Space (PMID 33421459)
- [methylmercuric chloride affects reactive oxygen species metabolic process] which affects the abundance of Reactive Oxygen Species, in Cerebellum, Astrocytes, Cells, Cultured, Intracellular Space (PMID 36813253)
- [methylmercuric chloride affects reactive oxygen species metabolic process] which results in increased abundance of Reactive Oxygen Species, in Cerebral Cortex (PMID 32061141)
- Minocycline inhibits the reaction [[sodium arsenite affects reactive oxygen species metabolic process] which results in increased abundance of Reactive Oxygen Species], in PC12 Cells (PMID 35939230)
- MIR141 mRNA promotes the reaction [[1-Methyl-4-phenylpyridinium affects reactive oxygen species metabolic process] which results in increased abundance of Reactive Oxygen Species], in PC12 Cells (PMID 33204711)
- MIR22 mRNA inhibits the reaction [[pirarubicin affects reactive oxygen species metabolic process] which results in increased abundance of Reactive Oxygen Species], in Myocytes, Cardiac, Cell Line (PMID 32864822)
- MIR34A mRNA affects the reaction [[[Cadmium Chloride results in increased abundance of Cadmium] which affects reactive oxygen species metabolic process] which results in increased secretion of Reactive Oxygen Species], in PC12 Cells (PMID 34558789)
- MIR7-1 mRNA affects the reaction [MEG3 mRNA affects the reaction [[Isoflurane affects reactive oxygen species metabolic process] which results in increased abundance of Reactive Oxygen Species]], in Hippocampus (PMID 35164634)
- MitoTEMPO inhibits the reaction [[Bupivacaine affects reactive oxygen species metabolic process] which results in increased abundance of Reactive Oxygen Species], in Myoblasts, Cardiac, Cell Line, Intracellular Space (PMID 35135371)
- MitoTEMPO inhibits the reaction [Cadmium promotes the reaction [[Palmitic Acid results in increased reactive oxygen species metabolic process] which results in increased abundance of Reactive Oxygen Species]], in Liver, Cell Line, Transformed, Mitochondria (PMID 39142430)
- MitoTEMPO inhibits the reaction [[Cadmium results in increased reactive oxygen species metabolic process] which results in increased abundance of Reactive Oxygen Species], in Kidney, Cell Line, Transformed (PMID 39025289)
- [mono-(2-ethylhexyl)phthalate results in increased reactive oxygen species metabolic process] which results in increased abundance of Reactive Oxygen Species, in Sertoli Cells, Cells, Cultured, Intracellular Space (PMID 29259978)
- monoisoamyl-2,3-dimercaptosuccinate inhibits the reaction [[Cacodylic Acid affects reactive oxygen species metabolic process] which results in increased abundance of Reactive Oxygen Species], in Urinary Bladder (PMID 32474354)
- monoisoamyl-2,3-dimercaptosuccinate inhibits the reaction [[sodium arsenite affects reactive oxygen species metabolic process] which results in increased abundance of Reactive Oxygen Species], in Serum (PMID 32474354)
- monoisoamyl-2,3-dimercaptosuccinate inhibits the reaction [[sodium arsenite affects reactive oxygen species metabolic process] which results in increased abundance of Reactive Oxygen Species], in Urinary Bladder (PMID 32474354)
- monoisoamyl-2,3-dimercaptosuccinate inhibits the reaction [[sodium arsenite affects reactive oxygen species metabolic process] which results in increased abundance of Reactive Oxygen Species], in Urinary Bladder, Cell Line, Tumor, Intracellular Space (PMID 32474354)
- [montelukast affects reactive oxygen species metabolic process] which results in increased abundance of Reactive Oxygen Species, in Microglia, Cell Line, Transformed (PMID 32464120)
- N(6)-cyclopentyladenosine inhibits the reaction [[Hydrogen Peroxide affects reactive oxygen species metabolic process] which results in increased abundance of Reactive Oxygen Species], in Myoblasts, Cardiac, Cell Line, Intracellular Space (PMID 35901927)
- N(6)-cyclopentyladenosine inhibits the reaction [[Hydrogen Peroxide affects reactive oxygen species metabolic process] which results in increased abundance of Reactive Oxygen Species], in Myoblasts, Cardiac, Cell Line, Mitochondria (PMID 35901927)
- NADP inhibits the reaction [TIGAR protein affects the reaction [[1-Methyl-4-phenylpyridinium affects reactive oxygen species metabolic process] which results in increased abundance of Reactive Oxygen Species]], in PC12 Cells (PMID 33359019)
- Naloxone promotes the reaction [[AGT protein affects reactive oxygen species metabolic process] which results in increased abundance of Reactive Oxygen Species], in Paraventricular Hypothalamic Nucleus (PMID 33872574)
- necrostatin-1 inhibits the reaction [[Dibutyl Phthalate results in increased reactive oxygen species metabolic process] which results in increased abundance of Reactive Oxygen Species], in Urethra, Epithelial Cells, Cells, Cultured (PMID 39461407)
- nerolidol inhibits the reaction [[AGT protein affects reactive oxygen species metabolic process] which results in increased abundance of Reactive Oxygen Species], in Embryo, Mammalian, Myocytes, Cardiac, Cell Line, Intracellular Space (PMID 33212213)
- NFE2L2 protein affects the reaction [[Aristolochic Acids affects reactive oxygen species metabolic process] which results in increased abundance of Reactive Oxygen Species], in Kidney, Cell Line (PMID 32660364)
- NFE2L2 protein affects the reaction [[[Cadmium Chloride results in increased abundance of Cadmium] which affects reactive oxygen species metabolic process] which results in increased abundance of Reactive Oxygen Species], in Kidney, Epithelial Cells, Cell Line, Intracellular Space (PMID 34695510)
- NFE2L2 protein affects the reaction [puerarin inhibits the reaction [[1-Methyl-4-phenylpyridinium affects reactive oxygen species metabolic process] which results in increased abundance of Reactive Oxygen Species]], in PC12 Cells, Intracellular Space (PMID 32763437)
- NG-Nitroarginine Methyl Ester inhibits the reaction [[lipopolysaccharide, E coli O55-B5 affects reactive oxygen species metabolic process] which results in increased abundance of Reactive Oxygen Species], in Brain, Neuroglia, Cell Line, Transformed (PMID 30529211)
- NG-Nitroarginine Methyl Ester promotes the reaction [caryophyllene inhibits the reaction [[lipopolysaccharide, E coli O55-B5 affects reactive oxygen species metabolic process] which results in increased abundance of Reactive Oxygen Species]], in Brain, Neuroglia, Cell Line, Transformed (PMID 30529211)
- [NG-Nitroarginine Methyl Ester results in increased reactive oxygen species metabolic process] which results in increased abundance of Reactive Oxygen Species, in Erythrocytes (PMID 34797181)
- notoginsenoside R1 inhibits the reaction [[Acrylamide results in increased reactive oxygen species metabolic process] which results in increased abundance of Reactive Oxygen Species], in PC12 Cells, Intracellular Space (PMID 31971015)
- NOX1 protein affects the reaction [[Glyphosate affects reactive oxygen species metabolic process] which results in increased abundance of Reactive Oxygen Species], in Sertoli Cells, Cells, Cultured (PMID 34906888)
